16 reactions in ModelSEED biochemistry, ordered through shared intermediates.

1. ATP:L-aspartate 4-phosphotransferase (rxn00337): ATP + L-Aspartate <=> ADP + 4-Phospho-L-aspartate. EC 2.7.2.4; dG'0 4.6 +/- 0.0 kcal/mol (openTECR)
2. L-Aspartate-4-semialdehyde:NADP+ oxidoreductase (phosphorylating) (rxn01643): NADP + Phosphate + L-Aspartate4-semialdehyde <=> NADPH + H+ + 4-Phospho-L-aspartate. EC 1.2.1.11; dG'0 -2.1 +/- 1.0 kcal/mol (openTECR)
3. 3-Dehydroquinate hydro-lyase (rxn02213): 5-Dehydroquinate <=> H2O + 3-Dehydroshikimate. EC 4.2.1.10; dG'0 -1.3 +/- 0.5 kcal/mol (openTECR)
4. Shikimate:NADP+ 3-oxidoreductase (rxn01740): NADP + Shikimate <=> NADPH + H+ + 3-Dehydroshikimate. EC 1.1.1.25, 1.1.1.282; dG'0 1.4 +/- 0.5 kcal/mol (openTECR)
5. shikimate:NAD+ 3-oxidoreductase (rxn04662): NAD + Shikimate <=> NADH + H+ + 3-Dehydroshikimate. EC 1.1.1.-, 1.1.1.282; dG'0 3.6 +/- 0.4 kcal/mol (eQuilibrator)
6. unnamed reaction (rxn41056): NADPH + H+ => NADP + Shikimate. EC 1.1.1.25
7. ATP:shikimate 3-phosphotransferase (rxn01739): ATP + Shikimate <=> ADP + H+ + 3-phosphoshikimate. EC 2.7.1.71; dG'0 -7.7 +/- 0.7 kcal/mol (eQuilibrator)
8. Phosphoenolpyruvate:3-phosphoshikimate 5-O-(1-carboxyvinyl)-transferase (rxn02476): Phosphoenolpyruvate + 3-phosphoshikimate <=> Phosphate + 5-O--1-Carboxyvinyl-3-phosphoshikimate. EC 2.5.1.19; dG'0 -3.2 +/- 0.6 kcal/mol (eQuilibrator)
9. 5-O-(1-Carboxyvinyl)-3-phosphoshikimate phosphate-lyase (chorismate-forming) (rxn01255): 5-O--1-Carboxyvinyl-3-phosphoshikimate => Phosphate + Chorismate. EC 4.2.3.5
10. unnamed reaction (rxn44480): Phosphate => Phosphoenolpyruvate + 3-phosphoshikimate. EC 2.5.1.19
11. R08568 (rxn15748): L-Aspartate4-semialdehyde + 6-deoxy-5-ketofructose 1-phosphate <=> Hydroxypyruvaldehyde phosphate + 2-Amino-3,7-dideoxy-D-threo-hept-6-ulosonic acid. EC 2.2.1.-, 2.2.1.10, 4.1.2.-
12. 6-deoxy-5-ketofructose 1-phosphate synthase (rxn20827): 2-Oxopropanal + beta-D-Fructose 1,6-bisphosphate <=> Glyceraldehyde3-phosphate + 6-deoxy-5-ketofructose 1-phosphate. EC 2.2.1.-; dG'0 3.4 +/- 0.5 kcal/mol (eQuilibrator)
13. RXN-8075.c (rxn24594): Glyceraldehyde3-phosphate => Phosphate + enolaldehyde. dG'0 -13.6 +/- 0.5 kcal/mol (eQuilibrator)
14. RXN-10054.c (rxn20828): enolaldehyde <=> 2-Oxopropanal. dG'0 0.0 +/- 0.0 kcal/mol (eQuilibrator)
15. YdiB (rxn24538): Shikimate + NAD-P-OR-NOP <=> H+ + 3-Dehydroshikimate + NADH-P-OR-NOP. EC 1.1.1.282
16. unnamed reaction (rxn44286): Shikimate + NAD-P-OR-NOP <=> H+ + NADH-P-OR-NOP. EC 1.1.1.282

These steps belong to the MetaCyc pathway chorismate biosynthesis II (archaea).
Classes: Chorismate Biosynthesis; Aromatic Compound Biosynthesis
Contains: 3-dehydroquinate biosynthesis II (archaea); chorismate biosynthesis from 3-dehydroquinate